MNXR155058: Cytochrome b6/f complex periplasm

Reaction: Oxidized rieske [side 1] + Plastocyanin(Cu+) [side 2] = Reduced rieske [side 1] + Plastocyanin(Cu2+) [side 2]
Not balanced or not checked. Transport between compartments.
Compounds:
- Oxidized rieske (MNXM1093497; biggM:oxRieskeB6)
- Plastocyanin(Cu+) (MNXM145921; biggM:pcrd)
- Reduced rieske (MNXM1094093; biggM:rdRieskeB6)
- Plastocyanin(Cu2+) (MNXM145922; biggM:pcox)

The same reaction in each source database:
- BiGG CBFCpb (Cytochrome b6/f complex periplasm): Plastocyanin(Cu+) [periplasm] + Oxidized rieske B6 [y] = Plastocyanin(Cu2+) [periplasm] + Reduced rieske B6 [y]
- BiGG CBFCub (Cytochrome b6/f complex): Oxidized rieske B6 [u] + Plastocyanin(Cu+) [lysosome] = Plastocyanin(Cu2+) [lysosome] + Reduced rieske B6 [u]
